Pathway figure: Metabolic profile of HT-1 patients reveals patterns consistent with HCC-associated metabolic reprogramming
Paper: Untargeted Metabolomics Reveals Metabolic Reprogramming Linked to HCC Risk in Late Diagnosed Tyrosinemia Type 1. Anna Sidorina, et al. Metabolites. 2026 Jan;16(1). PMC12844047, F4

Caption: Metabolic profile of HT-1 patients reveals patterns consistent with HCC-associated metabolic reprogramming. Deficiency of FAH leads to the accumulation of several toxic metabolites. Delayed diagnosis and treatment initiation induce chronic liver damage and, consequently, malignant liver cell transformation. Metabolomic analysis of these patients reveals distinctive alterations in lipid homeostasis, similar to those in HCC, driven by activation of the WNT/β-catenin signaling pathway (dashed red lines). These results suggest that despite NTBC therapy, HT-1 patients with late diagnoses may have an ongoing metabolic carcinogenic status
